Organism: Bacillus subtilis 168
Source: DBTBS 4.1

Genes
Genes Synonyms Direction Genome position Function COG ID
yfkA
- 868007..869128 COG0535R
yfkB
- 867343..867804

 
yfkC
- 867164..868006 COG0668M

Operon evidence: Northern blotting
Reference: BSORF, Genbank D83967
Comments: Northern blotting results in BSORF suggest that an internal promoter exists in front of yfkB.

Promoters

No Data

Terminator

Terminator sequence Absolute position Position from stop codon Free energy [kcal/mol] Downstream of
AAAAACTGATTCCGAGTTGGAATCAGTTTTTTATTTATCTT
     >>>>>>>>     <<<<<<<<
867134..867154
189..209
-13.5
yfkB

Regulated operon: yfkABC
